beta-D-Galf-Rha-GlcNAc-P-P-C50 (cpd23199) in ModelSEED biochemistry

formula C70H115NO21P2, charge -2, mass 1369.0; SMILES CC(=O)N[C@H]1[C@@H](OP(=O)([O-])OP(=O)([O-])OC/C=C(/C)CC/C=C(/C)CC/C=C(/C)CC/C=C(/C)CC/C=C(/C)CC/C=C(/C)CC/C=C(/C)CC/C=C(/C)CC/C=C(\C)CCC=C(C)C)O[C@H](CO)[C@@H](O)[C@@H]1O[C@@H]1O[C@@H](C)[C@H](O[C@@H]2O[C@@H]([C@H](O)CO)[C@H](O)[C@H]2O)[C@@H](O)[C@H]1O; InChIKey CIWORBPAKLZHPO-GGMIFMEYSA-L

Synonyms: beta-D-galactofuranosyl-(1->4)-6-deoxy-alpha-L-mannopyranosyl-(1->3)-2-acetamido-1-O-{[({[(2Z,6Z,10Z,14Z,18Z,22Z,26Z,30Z,34E)-3,7,11,15,19,23,27,31,35,39-decamethyltetraconta-2,6,10,14,18,22,26,30,34,38-decaen-1-yl]oxy}phosphinato)oxy]phosphinato}-2-deoxy-alpha-D-glucopyranose; beta-D-galactofuranosyl-(1->4)-alpha-L-rhamnopyranosyl-(1->3)-2-acetamido-1-O-{[({[(2Z,6Z,10Z,14Z,18Z,22Z,26Z,30Z,34E)-3,7,11,15,19,23,27,31,35,39-decamethyltetraconta-2,6,10,14,18,22,26,30,34,38-decaen-1-yl]oxy}phosphinato)oxy]phosphinato}-2-deoxy-alpha-D-glucopyranose; beta-D-galactofuranosyl-(1->4)-alpha-L-rhamnopyranosyl-(1->3)-2-acetamido-2-deoxy-alpha-D-glucopyranosyl-1-diphospho-trans,octacis-decaprenol(2-); beta-D-galactofuranosyl-(1->4)-alpha-L-rhamnopyranosyl-(1->3)-N-acetyl-alpha-D-glucosaminyl-diphospho-trans,octacis-decaprenol; beta-D-galactofuranosyl-(1->4)-alpha-L-rhamnosyl-(1->3)-N-acetyl-alpha-D-glucosaminyl-diphospho-trans-octa-cis-decaprenol; galactofuranosyl-rhamnosyl-N-acetyl-glucosaminyl-decaprenyl diphosphate

MetaCyc CPD-12029; ChEBI 67211

Formed in:
- UDP-D-galacto-1,4-furanose + Rha-GlcNAc-P-P-C50 <=> UDP + H+ + beta-D-Galf-Rha-GlcNAc-P-P-C50 (rxn21373, EC 2.4.1.-)
Consumed in:
- UDP-D-galacto-1,4-furanose + beta-D-Galf-Rha-GlcNAc-P-P-C50 <=> UDP + H+ + beta-D-Galf-(1->5)-beta-D-Galf-Rha-GlcNAc-P-P-C50 (rxn21375, EC 2.4.1.-)